Organism: Homo sapiens
Source: UniProt tissue, tissue

Members (4):
- B3GAT2, ICMT, SLC29A1, STH

Category: Other brain regions